STAT5A: innate immunity interactions
Curated in InnateDB. Organism: Homo sapiens.

CCND2 interacts with STAT5A (physical association; CCND2 dna). chromatin immunoprecipitation assays, T cell, PMID 15735688
CISH interacts with STAT5A (transcriptional regulation; CISH dna). electrophoretic mobility supershift assay, blast cell, PMID 15652752; electrophoretic mobility supershift assay, megakaryocytic leukemia cell line, PMID 9742102
GATA3 interacts with STAT5A (physical association; STAT5A dna). chromatin immunoprecipitation assay, T-helper 1 cell, peripheral blood, PMID 23232398
IL2RA interacts with STAT5A (physical association). electrophoretic mobility supershift assay, leukocyte, peripheral blood, PMID 8896456; unspecified method, PMID 9395528
IL2RB interacts with STAT5A (physical association; IL2RB dna). chromatin immunoprecipitation assay, T cell, PMID 21516110
IL4R interacts with STAT5A (physical association; IL4R dna). chromatin immunoprecipitation assay, T cell, peripheral blood, PMID 18820682
IL5 interacts with STAT5A (physical association; IL5 dna). chromatin immunoprecipitation assays, T cell, PMID 15735688
IL7R interacts with STAT5A (physical association). anti bait coimmunoprecipitation, CD4-positive helper T cell, PMID 20167604
IL9 interacts with STAT5A (physical association; IL9 dna). chromatin immunoprecipitation assays, T cell, PMID 15735688
IRF1 interacts with STAT5A (physical association; IRF1 dna). unspecified method, PMID 9551929; chromatin immunoprecipitation assay, T cell, PMID 21516110
Il4ra interacts with STAT5A (physical association; Il4ra dna). electrophoretic mobility supershift assay, T cell, peripheral blood, PMID 18820682
KIT physically interacts with STAT5A (physical interaction). coimmunoprecipitation, megakaryocytic leukemia cell line, PMID 10358045
MAF interacts with STAT5A (physical association; MAF dna). chromatin immunoprecipitation assay, CD4-positive, alpha-beta T cell, peripheral blood mononuclear cell, PMID 21876034
PTPN1 physically interacts with STAT5A (physical interaction). peptide array, PMID 12237455; filter binding, PMID 12237455; unspecified method, PMID 12237455
Phosphorylation of STAT5A by PTPN1 (dephosphorylation; PTPN1 as enzyme, STAT5A as enzyme target). peptide array, PMID 12237455; phosphatase assay, PMID 12237455
STAT5A interacts with BCL6 (transcriptional regulation; STAT5A dna). chromatin immunoprecipitation assay, B cell, ascites, PMID 19965633
STAT5A interacts with CBS (physical association; CBS dna). chromatin immunoprecipitation array, CD4-positive, alpha-beta T cell, peripheral blood, PMID 24497979
STAT5A interacts with DNAJC6 (physical association; DNAJC6 dna). chromatin immunoprecipitation array, CD4-positive, alpha-beta T cell, peripheral blood, PMID 24497979
STAT5A interacts with FOSL2 (physical association; FOSL2 dna). chromatin immunoprecipitation assay, T cell, peripheral blood mononuclear cell, PMID 24587342
STAT5A interacts with MAP3K5 (physical association; MAP3K5 dna). chromatin immunoprecipitation array, CD4-positive, alpha-beta T cell, peripheral blood, PMID 24497979
STAT5A interacts with NDRG1 (physical association; NDRG1 dna). chromatin immunoprecipitation array, CD4-positive, alpha-beta T cell, peripheral blood, PMID 24497979
STAT5A interacts with PPP2R2B (physical association; PPP2R2B dna). chromatin immunoprecipitation array, CD4-positive, alpha-beta T cell, peripheral blood, PMID 24497979
STAT5A interacts with RELA (physical association). chromatin immunoprecipitation assay, lymphoma cell line, PMID 12208876
STAT5A interacts with SAMD4A (physical association; SAMD4A dna). chromatin immunoprecipitation array, CD4-positive, alpha-beta T cell, peripheral blood, PMID 24497979
STAT5A interacts with SSH2 (physical association; SSH2 dna). chromatin immunoprecipitation array, CD4-positive, alpha-beta T cell, peripheral blood, PMID 24497979
STAT5A interacts with ST3GAL1 (physical association; ST3GAL1 dna). chromatin immunoprecipitation array, CD4-positive, alpha-beta T cell, peripheral blood, PMID 24497979
STAT5A interacts with STK11 (physical association; STK11 dna). chromatin immunoprecipitation assay, epithelial cell, breast adenocarcinoma cell line, PMID 24913037
STAT5A interacts with TBX21 (physical association; TBX21 dna). chromatin immunoprecipitation assay, T cell, PMID 21516110
STAT5A physically interacts with BTK (physical interaction). coimmunoprecipitation, B cell, B-lymphoblastoid cell line, PMID 11413148; enzymatic study, PMID 11413148; pull down, PMID 11413148
STAT5A physically interacts with CCND1 (physical interaction; CCND1 dna). affinity chromatography technology, megakaryocytic leukemia cell line, PMID 14645506
STAT5A physically interacts with CRKL (physical interaction). coimmunoprecipitation, B cell, Burkitt lymphoma cell line, PMID 9872990; unspecified method, PMID 9845531; pull down, PMID 9837784
STAT5A physically interacts with CTLA4 (physical interaction). two hybrid, PMID 16476059
STAT5A physically interacts with POU2F1 (physical interaction). coimmunoprecipitation, megakaryocytic leukemia cell line, PMID 14645506; gst pull down, megakaryocytic leukemia cell line, PMID 14645506
STAT5A physically interacts with STAT1 (physical interaction). coimmunoprecipitation, megakaryocytic leukemia cell line, PMID 10358045
STAT5A physically interacts with STAT3 (physical interaction). coimmunoprecipitation, T cell, peripheral blood mononuclear cell, PMID 9398404
STAT5B physically interacts with STAT5A (physical interaction). coimmunoprecipitation, megakaryocytic cell line, PMID 10358045; coimmunoprecipitation, T cell, peripheral blood mononuclear cell, PMID 9398404
TBX21 interacts with STAT5A (physical association; STAT5A dna). chromatin immunoprecipitation assay, T-helper 1 cell, peripheral blood, PMID 23232398
TYK2 physically interacts with STAT5A (physical interaction). coimmunoprecipitation, myoblast, acute myeloid leukemia cell line, PMID 9872990